H2-T23 (MGI:MGI:95957)
Organism: Mus musculus
Type: Gene Ontology causal activity model

Annotated activities:
- H2-T23 acts causally upstream of or within inner ear development [direct assay: PMID 21795542]
- H2-T23 acts causally upstream of or within positive regulation of T cell mediated cytotoxicity [direct assay: PMID 1538753]
- H2-T23 acts causally upstream of or within antigen processing and presentation of endogenous peptide antigen via MHC class Ib via ER pathway, TAP-dependent [direct assay: PMID 1538753]